MNXR143484: 5-methyltetrahydrofolate:corrinoid/iron-sulfur protein methyltransferase

Reaction: (6S)-5,6,7,8-tetrahydrofolate + Methyl-Co(III) corrinoid protein = (6S)-5-methyl-5,6,7,8-tetrahydrofolate + H(+) + Co(I) corrinoid protein
Mass and charge balanced.
Compounds:
- (6S)-5,6,7,8-tetrahydrofolate (MNXM1103936; chebi:57453), C19H21N7O6, charge -2, SMILES NC1=NC2=C(N[C@@H](CNC3=CC=C(C(=O)N[C@@H](CCC(=O)[O-])C(=O)[O-])C=C3)CN2)C(=O)N1
- Methyl-Co(III) corrinoid protein (MNXM5822; keggC:C06020), C20H3CoN4*21, charge 1, SMILES [*]/C1=C2/N=C(/C([*])=C3\N=C(/C([*])=C4\N([Co+]C)C([*])(C([*])([*])C4([*])[*])C4([*])N=C1C([*])([*])C4([*])[*])C([*])([*])C3([*])[*])C([*])([*])C2([*])[*]
- (6S)-5-methyl-5,6,7,8-tetrahydrofolate (MNXM1363963; chebi:18608), C20H23N7O6, charge -2, SMILES CN1C2=C(N=C(N)NC2=O)NC[C@@H]1CNC1=CC=C(C(=O)N[C@@H](CCC(=O)[O-])C(=O)[O-])C=C1
- H(+) (MNXM1; mnx:PROTON), H, charge 1, SMILES [H+]
- Co(I) corrinoid protein (MNXM5691; keggC:C06021), C19CoN4*21, charge 0, SMILES [*]/C1=C2/N=C(/C([*])=C3\N=C(/C([*])=C4\N([Co])C([*])(C([*])([*])C4([*])[*])C4([*])N=C1C([*])([*])C4([*])[*])C([*])([*])C3([*])[*])C([*])([*])C2([*])[*]
EC numbers: 2.1.1.-; 2.1.1.258 (5-methyltetrahydrofolate:corrinoid/iron-sulfur protein Co-methyltransferase); 2.1.1.378 ([methyl-Co(III) glycine betaine-specific corrinoid protein]--tetrahydrofolate methyltransferase); 2.1.1.385 ([methyl-Co(III) methoxylated-aromatic-compound-specific corrinoid protein]--tetrahydrofolate methyltransferase); 2.1.1.389 ([methyl-Co(III) quaternary-amine-specific corrinoid protein]--tetrahydrofolate methyltransferase); 2.3.1.169 (CO-methylating acetyl-CoA synthase)

The same reaction in each source database:
- KEGG R02289 (5-methyltetrahydrofolate:corrinoid/iron-sulfur protein methyltransferase; [methyl-Co(III) glycine betaine-specific corrinoid protein]:tetrahydrofolate N-methyltransferase): 5-Methyltetrahydrofolate + Co(I) corrinoid protein + H+ <=> Methyl-Co(III) corrinoid protein + Tetrahydrofolate
- ModelSEED rxn06149 (5-Methyltetrahydrofolate:Corrinoid Co-methyltransferase; 5-methyltetrahydrofolate:corrinoid/iron-sulfur protein methyltransferase; R02289): H+ + 5-Methyltetrahydrofolate + Corrinoid = Tetrahydrofolate + Methylcorrinoid
